(Gal)2 (GalNAc)2 (GlcNAc)1 (Neu5Ac)1
KEGG glycan G05598

Properties:
Mass: 1243.1
Composition: (Gal)2 (GalNAc)2 (GlcNAc)1 (Neu5Ac)1

Cross-references:
CCSD
GlyTouCan: G86372GF
JCGGDB: JCGG-STR011778

References:
Nasir-Ud-Din et al. Structure of sialyloligosaccharides isolated from bonnet monkey (Macaca radiata) cervical mucus glycoproteins exhibiting multiple blood group activities. J Biol Chem 261:1992-7 (1986) PMID:3944123
